LINC02387 (Homo sapiens): relations recorded in Comparative Toxicogenomics Database

LINC02387 is affected by Aflatoxin B2 alpha [PMID 30157460]; aflatoxin B1 [PMID 30157460]; benzo[e]pyrene [PMID 30157460]; methapyrilene [PMID 30157460].